Automatic matches of the figure's words to Homo sapiens gene names (unchecked): CD4, CXCL13, CXCL9, CD68, APC, CD69, FSCN1, CCR7

Caption: ICI-Based Therapies and Mechanisms Underlying Cardiac irAEsImmune checkpoint inhibitors (ICIs) such as anti-PD-L1, anti-cytotoxic T lymphocyte–associated antigen 4 (anti-CTLA-4), and anti-TIGIT block checkpoint proteins from binding their partners, preventing inhibitory signals and enhancing T cell priming, cytotoxic T lymphocyte (CTL) proliferation, cytokine release (eg, interferon γ [IFN-γ], tumor necrosis factor α [TNF-α]), and regulatory T cell (Treg) suppression—promoting cancer cell apoptosis. Cardiac immune-related adverse events (irAEs) are driven by clonal autoreactive CTLs targeting antigens shared by tumors and cardiac or vascular tissue, resulting in myocyte necrosis. Myocarditis involves tissue-resident memory T cells, reactivated PD-1+ T cells at prior injury sites, macrophages, terminally differentiated effector memory (TEMRA) CD8+ T cells, and CXCL9hiHLA-DRAhi fibroblasts—all recruited and retained via CXCR3 ligands (CXCL9/10/11). Dendritic cells (DCs) contribute by presenting antigens to CTLs. The gasdermin E/STING pathway induces pyroptosis in cardiomyocytes, releasing mitochondrial DNA and activating IFN-mediated inflammation, leading to myocarditis and fibrosis. Activation of cardiac myosin–specific CD69+PD-1+ TRMs in pericardial fluid by anti–PD-1 ICIs exacerbates ischemic and dilated cardiomyopathy. Immunosuppressants—abatacept (CTLA-4 agonist), ruxolitinib, and corticosteroids—suppress T cell activation and improve myocarditis. In irAE-associated atherosclerosis, CD8+ T cells and CCR7+FSCN1+DCs drive inflammation. DCs enhance T cell cytotoxicity and destabilize plaques; macrophages expand necrotic cores. ICIs reduce plaque calcification and increase IFN-γ signaling, promoting plaque rupture. Figure created with BioRender. APC = antigen-presenting cell; Teff = T effector; Treg = regulatory T cell; TRMs = Tissue Resident Memory T cells
Paper: Cancer-Related Immune Therapies. Kapka Miteva, et al. JACC CardioOncol. 2025 Aug;7(5). PMC12441626, F1
Pathway figure: Cancer-Related Immune Therapies
